Kinetic measurements of one enzymatic reaction
Homo sapiens: alcohol dehydrogenase (EC 1.1.1.1), ADH5 (P11766). Source: Hydrophobic anion activation of human liver chi chi alcohol dehydrogenase (PMID 2043614).
  - forward direction; tissue liver; cofactor Zn2+; rate law Michaelis-Menten; pH 10, 25 °C; Km(1,6-Hexanediol) 0.012 M, kcat/Km(1,6-Hexanediol) 216.7 M^-1 s^-1, kcat 2.567 s^-1, concentration(NAD+) 0.0025 M

Reaction: 2 NAD+ + 1,6-Hexanediol <-> 2 NADH + 2 H+ + 1,6-Hexanedial (SABIO-RK)
MetaNetX Reaction: MNXR131485